EC 4.1.1.29, sulfinoalanine decarboxylase (SABIO-RK enzyme)
Other names: CSAD; CADCase/CSADCase; 3-sulfino-L-alanine carboxy-lyase (hypotaurine-forming); cysteine-sulfinate decarboxylase; L-cysteinesulfinic acid decarboxylase; cysteine-sulfinate decarboxylase; cysteic decarboxylase; cysteinesulfinic acid decarboxylase; cysteinesulfinate decarboxylase; sulfoalanine decarboxylase; 3-sulfino-L-alanine carboxy-lyase
Class: Lyases > Carbon-carbon lyases > carboxy-lyases

Reactions measured:
- L-Cysteate <-> CO2 + Taurine
- 3-Sulfino-L-alanine <-> CO2 + Hypotaurine